Relations of Homo sapiens CPT1A in HumanCyc, through Pathway Commons
The pairs below are inferred automatically from reactions and complexes. Any citations are for those, not for the pair itself.

CPT1A catalyses a step that follows the step catalysed by AANAT [PMID 44, 3955080, 7551818, 7977144, 8214594, 8491807 and 32 more]; ABHD14B [PMID 29425493, 31478652]; ABHD5 [PMID 9691089]; ACAA1 [PMID 9691089]; ACAT1 [PMID 9691089, 17371050]; ACAT2 [PMID 44, 3955080, 7551818, 7977144, 8214594, 8491807 and 30 more]; ACOT1 [PMID 9691089, 16940157]; ACOT12 [PMID 44, 3955080, 6109001, 7551818, 7977144, 8214594 and 32 more]; ACOT2 [PMID 9691089, 16940157]; ACOT4 [PMID 9691089, 16940157]; ACOT7 [PMID 9691089]; ACOT8 [PMID 9691089]; ACOT9 [PMID 9691089]; ACSBG1; ACSBG2; ACSL1 [PMID 44, 1531127, 1988962, 3955080, 7551818, 7977144 and 41 more]; AGPAT1 [PMID 44, 838734, 3955080, 7551818, 7977144, 8214594 and 30 more]; AGPAT2 [PMID 44, 3955080, 7551818, 7977144, 8214594, 8491807 and 29 more]; AGPAT3 [PMID 9691089]; AGPAT4 [PMID 44, 3955080, 6361812, 7551818, 7977144, 8132483 and 32 more]; AGPAT5 [PMID 44, 3955080, 7551818, 7977144, 8214594, 8491807 and 29 more]; ALAS1 [PMID 2095458, 9691089]; ALAS2 [PMID 2095458, 9691089]; AWAT1 [PMID 9691089]; AWAT2 [PMID 9691089].
CPT1A catalyses a step that follows the step catalysed by BAAT [PMID 44, 1988962, 3955080, 7551818, 7977144, 8214594 and 43 more]; BBOX1 [PMID 44, 1988962, 3955080, 7551818, 7977144, 8214594 and 31 more]; CERS1 [PMID 9691089, 9872981]; CERS2 [PMID 9691089, 18165233, 20110363]; CERS3 [PMID 9691089, 22038835]; CERS4 [PMID 9691089, 12912983]; CERS5 [PMID 9691089, 16100120]; CERS6 [PMID 9691089, 15823095, 25295788]; CHAT [PMID 44, 3955080, 7551818, 7977144, 8214594, 8491807 and 30 more]; CLYBL [PMID 9691089, 24334609]; COASY [PMID 44, 3955080, 7551818, 7977144, 8214594, 8491807 and 30 more]; CRAT [PMID 9691089, 12526798]; CROT [PMID 9691089, 10486279]; DGAT1 [PMID 44, 3955080, 7551818, 7977144, 8214594, 8491807 and 30 more]; DGAT2 [PMID 44, 3955080, 7551818, 7977144, 8214594, 8491807 and 30 more]; DLAT [PMID 2198287, 9691089]; ELOVL1 [PMID 9691089, 23689133]; ELOVL2 [PMID 6361812, 8132483, 9691089, 12371743, 14598172, 18175080 and 1 more]; ELOVL4 [PMID 44, 3955080, 7551818, 7977144, 8214594, 8491807 and 32 more]; ELOVL5 [PMID 6361812, 8132483, 9691089, 10970790, 14598172, 18175080 and 1 more]; ELOVL6 [PMID 6361812, 8132483, 9691089, 11567032, 14598172, 18175080 and 1 more]; ELOVL7 [PMID 9691089, 21959040]; FAR1 [PMID 9691089, 15220348]; FAR2 [PMID 9691089]; FASN [PMID 44, 1988962, 2669958, 3955080, 7551818, 7567999 and 34 more].
CPT1A catalyses a step that follows the step catalysed by GCAT [PMID 9691089]; GLYAT [PMID 9691089]; GLYATL1 [PMID 9691089]; GLYATL2 [PMID 9691089]; GNPAT [PMID 44, 3955080, 7551818, 7977144, 8214594, 8491807 and 31 more]; GNPNAT1 [PMID 44, 3955080, 7551818, 7977144, 8214594, 8491807 and 29 more]; GPAM [PMID 9691089]; GPAT2 [PMID 9691089]; GPAT3 [PMID 9691089]; GPAT4 [PMID 44, 3955080, 7551818, 7977144, 8214594, 8491807 and 29 more]; HGSNAT [PMID 9691089]; HIBCH [PMID 44, 3955080, 7551818, 7977144, 8214594, 8491807 and 31 more]; HMGCR [PMID 44, 3955080, 6833883, 7551818, 7977144, 8214594 and 33 more]; HMGCS1 [PMID 44, 1358203, 3955080, 7551818, 7913309, 7977144 and 31 more]; HMGCS2 [PMID 44, 1358203, 3955080, 7551818, 7893153, 7977144 and 31 more]; KAT2A [PMID 9691089, 29211711]; LCLAT1 [PMID 9691089]; LPCAT1 [PMID 9691089]; LPCAT2 [PMID 9691089]; LPCAT3 [PMID 9691089]; LPCAT4 [PMID 9691089]; LRAT [PMID 9691089]; MBOAT1 [PMID 9691089]; MBOAT2 [PMID 6361812, 8132483, 9691089, 14598172, 18175080, 20591710]; MBOAT7 [PMID 6361812, 8132483, 9691089, 14598172, 18175080, 20591710].
CPT1A catalyses a step that follows the step catalysed by MMUT [PMID 1346616, 29425493]; MOGAT1 [PMID 44, 3955080, 7551818, 7977144, 8214594, 8491807 and 29 more]; MOGAT2 [PMID 44, 3955080, 7551818, 7977144, 8214594, 8491807 and 29 more]; MOGAT3 [PMID 9691089]; NAA20 [PMID 9691089, 18570629]; NAA25 [PMID 9691089, 18570629]; NAGS [PMID 7126172, 9691089]; NAT1 [PMID 9691089]; NAT2 [PMID 9691089]; NAT8 [PMID 9691089]; NMT1 [PMID 9691089]; NMT2 [PMID 9691089]; PARK7 [PMID 25416785, 29425493]; SAT1 [PMID 44, 3955080, 7551818, 7873553, 7977144, 8214594 and 31 more]; SAT2 [PMID 44, 3955080, 7551818, 7977144, 8214594, 8491807 and 30 more]; SLC27A2 [PMID 44, 3955080, 7551818, 7977144, 8214594, 8491807 and 33 more]; SOAT1 [PMID 44, 3955080, 7551818, 7977144, 8214594, 8407899 and 33 more]; SOAT2 [PMID 44, 3955080, 7551818, 7977144, 8214594, 8491807 and 30 more]; SPTLC1 [PMID 44, 3955080, 7551818, 7977144, 8214594, 8491807 and 30 more]; SPTLC2 [PMID 44, 3955080, 7551818, 7977144, 8214594, 8491807 and 30 more]; SPTLC3 [PMID 9363775, 9691089]; SPTSSA [PMID 9363775, 9691089]; VDAC1; VDAC2; VDAC3.
CPT1A catalyses a step that precedes the step catalysed by AACS [PMID 44, 1988962, 3955080, 7061490, 7551818, 7977144 and 43 more]; ABHD14B [PMID 29425493, 31478652]; ACAA1 [PMID 6766863, 11330072, 29425493]; ACAA2 [PMID 18371312, 29425493]; ACAT1 [PMID 5725512, 17371050, 29425493]; ACAT2 [PMID 44, 1988962, 3955080, 7551818, 7977144, 8214594 and 32 more]; ACLY [PMID 44, 1371749, 1988962, 2295639, 3955080, 7551818 and 47 more]; ACSBG1 [PMID 9344464, 9691089, 10954726, 11356169, 11790793, 12975357 and 5 more]; ACSBG2 [PMID 44, 1988962, 3955080, 7551818, 7977144, 8214594 and 43 more]; ACSF3 [PMID 21846720, 29425493]; ACSL1 [PMID 44, 1531127, 1988962, 3955080, 7551818, 7977144 and 43 more]; ACSL3 [PMID 44, 1531127, 1988962, 3955080, 7551818, 7977144 and 47 more]; ACSL6 [PMID 9344464, 9691089, 10548543, 11356169, 11790793, 14517221 and 6 more]; ACSM1 [PMID 10434065, 11470804, 29425493]; ACSM3 [PMID 29425493]; ACSM4 [PMID 29425493]; ACSM5 [PMID 29425493]; ACSM6 [PMID 29425493]; ACSS1 [PMID 29425493]; ACSS2 [PMID 44, 1988962, 3955080, 7551818, 7977144, 8214594 and 40 more]; ACSS3 [PMID 29425493]; ALDH1B1 [PMID 29425493]; ALDH3A1 [PMID 44, 1988962, 3955080, 6884990, 7551818, 7977144 and 33 more]; ALDH3B1 [PMID 44, 1988962, 3955080, 6884990, 7551818, 7977144 and 33 more]; ALDH3B2 [PMID 44, 1988962, 3955080, 6884990, 7551818, 7977144 and 33 more].
CPT1A catalyses a step that precedes the step catalysed by ALDH6A1 [PMID 1527093, 10947204, 29425493]; AWAT1 [PMID 9691089]; AWAT2 [PMID 9691089]; BCKDHA [PMID 2365818, 3718468, 9621512, 29425493]; BCKDHB [PMID 2365818, 3718468, 9621512, 29425493]; CRAT [PMID 9691089, 12526798]; CROT [PMID 9691089, 10486279]; DBT [PMID 2365818, 3718468, 9621512, 29425493]; DHTKD1 [PMID 23141293, 29425493]; DLD [PMID 2365818, 3718468, 9621512, 29425493]; FAR1 [PMID 9691089, 15220348]; FAR2 [PMID 9691089]; GNPAT [PMID 9536089, 9691089]; HADHB [PMID 7639525, 29425493]; SCP2 [PMID 10706581, 29425493]; SLC27A2 [PMID 44, 1988962, 3955080, 7551818, 7977144, 8214594 and 49 more]; SLC27A4 [PMID 9, 44, 2009, 1988962, 3955080, 7551818 and 41 more]; SLC27A5 [PMID 44, 1988962, 3955080, 7551818, 7977144, 8214594 and 45 more]; SOAT1 [PMID 9020103, 9691089, 9857049]; SOAT2 [PMID 9691089, 9756920].
CPT1A controls consumption of (R)-carnitine [PMID 44, 1988962, 3955080, 7551818, 7977144, 8214594 and 30 more]; palmitoyl-CoA(4-) [PMID 1988962, 9344464, 9691089, 11356169, 11790793, 14517221 and 2 more]; succinyl-CoA(5-) [PMID 15060085, 29425493].
CPT1A controls production of O-palmitoyl-L-carnitine [PMID 1988962, 9344464, 9691089, 11356169, 11790793, 14517221 and 2 more]; coenzyme A(4-) [PMID 44, 1988962, 3955080, 7551818, 7977144, 8214594 and 38 more].